# F5
Organism: Homo sapiens
Identifier: P12259
Protein name: Coagulation factor V

Regulation collected from pathway and interaction resources:
F2 (Prothrombin) activates F5 [HINT, HPRD, SIGNOR, Wang; PMID 10026263, 21555742, 35427420, 9032460, 29880919]
PROC (Vitamin K-dependent protein C) inhibits F5 [HPRD, SIGNOR, Wang; PMID 10026263, 1615482, 7989361, 29880919]
CSNK2A1 (Casein kinase II subunit alpha) inhibits F5 [HPRD, HPRD-phos, PhosphoNetworks, PhosphoPoint, PhosphoSite, SIGNOR, iPTMnet, phosphoELM; PMID 19824718, 9525959, 14594814]
PROS1 (Vitamin K-dependent protein S) inhibits F5 [BioGRID, HINT, HPRD, Wang; PMID 10593904, 8428962]
CSNK2A2 (Casein kinase II subunit alpha') acts on F5 [HPRD, PhosphoPoint, PhosphoSite, phosphoELM; PMID 9525959]
ELANE (Neutrophil elastase) activates (majority of sources) or inhibits F5 [HPRD, SIGNOR; PMID 9242537]
F3+F7 complex inhibits F5 [SIGNOR; PMID 10026263]
Signalling regulators without a cited paper, each activates F5: APC [Wang]
Signalling regulators without a cited paper, each inhibits F5: HVCN1, TFPI [Wang]
FOXP3 (Forkhead box protein P3) regulates transcription of F5 [HTRIdb; PMID 20554955]
Small molecules without a cited paper, each acts on F5: 11625818, 124173720, 2733526, 50905713, 56649450 [CancerDrugsDB]
Cleavage at Arg334 by PROC [SIGNOR; PMID 7989361]
Cleavage at Ala369 by ELANE [SIGNOR; PMID 9242537]
Cleavage at Arg534 by PROC [SIGNOR; PMID 7989361]
Cleavage at Ile536 by ELANE [SIGNOR; PMID 9242537]
Phosphorylation at Ser692 by CSNK2A1 [HPRD, KEA, PhosphoNetworks, SIGNOR, phosphoELM; PMID 19824718, 9525959]; CSNK2A2 [HPRD, KEA, phosphoELM; PMID 9525959]
Cleavage at Arg707 by F3 [SIGNOR; PMID 10026263]; F7 [SIGNOR; PMID 10026263]; PROC [SIGNOR; PMID 7989361]
Phosphorylation at Ser720 by CSNK2A1 [KEA, PhosphoNetworks, PhosphoSite, phosphoELM; PMID 14594814, 9525959]
Cleavage at Arg737 by F3 [SIGNOR; PMID 10026263]; F7 [SIGNOR; PMID 10026263]; F2 [SIGNOR; PMID 10026263]
Cleavage at Ile847 by ELANE [SIGNOR; PMID 9242537]
Cleavage at Lys1022 by PROC [SIGNOR; PMID 7989361]
Cleavage at Arg1046 by F3 [SIGNOR; PMID 10026263]; F7 [SIGNOR; PMID 10026263]; F2 [SIGNOR; PMID 10026263]
Cleavage at Arg1220 by F3 [SIGNOR; PMID 10026263]; F7 [SIGNOR; PMID 10026263]
Cleavage at Ile1512 by ELANE [SIGNOR; PMID 9242537]
Cleavage at Thr1795 by ELANE [SIGNOR; PMID 9242537]
Binding partners, no direction known: F10 [HINT, HPRD, Wang; PMID 2303476, 35427420]; F3 [Cui2007, Wang]; F5 [HINT, HPRD; PMID 10586886, 33684942, 35427420]

Intercellular roles and location: adhesion, extracellular, intracellular, receptor, secreted